# ArgR regulon

Organism: Clostridium bolteae ATCC BAA-613
Source: RegPrecise 3
Regulator type: Transcription factor
Regulation mode: repressor (activator)
Size: 7 genes in 3 operons
Method: comparative genomics reconstruction; positions are relative to the first gene's start codon

Regulated operons:
- argF. Sites: ATGCATAAAGATGCAT at -38 (score 5); ATGCATAAATATAAAT at -28 (score 5.5). Genes: argF (CLOBOL_06058): Ornithine carbamoyltransferase (EC 2.1.3.3).
- argC-GNAT-argJ-argB-argD. Sites: TTTCATAAATATACAA at -211 (score 5.2); ATGTATAATTATGAAA at -128 (score 5.5). Genes: argC (CLOBOL_01170): N-acetyl-gamma-glutamyl-phosphate reductase (EC 1.2.1.38); GNAT (CLOBOL_01171): Acetyltransferase, GNAT family (EC 2.3.1.-); argJ (CLOBOL_01172): Glutamate N-acetyltransferase (EC 2.3.1.35) / N-acetylglutamate synthase (EC 2.3.1.1); argB (CLOBOL_01173): Acetylglutamate kinase (EC 2.7.2.8); argD (CLOBOL_01174): Acetylornithine aminotransferase (EC 2.6.1.11).
- argG. Sites: TTTCATAATTATACAT at -93 (score 5.5); TTGTATATTTATGAAA at -10 (score 5.2). Genes: argG (CLOBOL_01168): Argininosuccinate synthase (EC 6.3.4.5).

Biological process: Arginine biosynthesis
Effector: Arginine
Regulator family: ArgR
Regulator locus tag: CLOBOL_03166
Regulog: ArgR - Clostridia-3
